Reaction: trans-3,5-C16-CoA + H2O2 = O2 + free-fatty-acids-diene-even-CoA
Not balanced or not checked.
Compounds:
- trans-3,5-C16-CoA (MNXM13087; seedM:cpd16869)
- H2O2 (MNXM732620; chebi:16240), H2O2, charge 0, SMILES [H]OO[H]
- O2 (MNXM735438; chebi:15379), O2, charge 0, SMILES O=O
- free-fatty-acids-diene-even-CoA (MNXM8617; seedM:cpd16804)

The same reaction in each source database:
- ModelSEED: O2 + free-fatty-acids-diene-even-CoA = H2O2 + trans-3,5-C16-CoA

Names: Acyl-coenzyme A oxidase; POX1_13

Source identifiers: ModelSEED rxn13061
MetaNetX MNXR137322
